Gallotannin Biosynthesis

ModelSEED biochemistry holds 14 reactions in this class.

Broader classes: Hydrolyzable Tannin Biosynthesis; Phenylpropanoid Derivative Biosynthesis; Secondary Metabolite Biosynthesis

Reactions placed directly in the class:
RXN-8721.c (rxn25106): beta-Glucogallin + Pentagalloyl-beta-D-glucose <=> beta-D-Glucose + 4-O-digalloyl-1,2,3,6-tetra-O-beta-D-galloylglucose. EC 2.3.1.-; dG'0 4.5 +/- 0.6 kcal/mol (eQuilibrator)
RXN-8727.c (rxn25112): beta-Glucogallin + 4-O-digalloyl-1,2,3,6-tetra-O-beta-D-galloylglucose <=> beta-D-Glucose + 2,4-O-digalloyl-1,3,6-tri-O-beta-D-galloylglucose. EC 2.3.1.-; dG'0 4.6 +/- 0.6 kcal/mol (eQuilibrator)
RXN-8722.c (rxn25107): beta-Glucogallin + Pentagalloyl-beta-D-glucose <=> beta-D-Glucose + 3-O-digalloyl-1,2,4,6-tetra-O-beta-D-galloylglucose. EC 2.3.1.-; dG'0 4.5 +/- 0.6 kcal/mol (eQuilibrator)
RXN-8726.c (rxn25111): beta-Glucogallin + 3-O-digalloyl-1,2,4,6-tetra-O-beta-D-galloylglucose <=> beta-D-Glucose + 3-O-trigalloyl-1,2,4,6-tetra-O-beta-D-galloylglucose. EC 2.3.1.-; dG'0 4.7 +/- 0.6 kcal/mol (eQuilibrator)
RXN-8723.c (rxn25108): beta-Glucogallin + Pentagalloyl-beta-D-glucose <=> beta-D-Glucose + 2-O-digalloyl-1,3,4,6-tetra-O-beta-D-galloylglucose. EC 2.3.1.-; dG'0 4.5 +/- 0.6 kcal/mol (eQuilibrator)
RXN-8724.c (rxn25109): beta-Glucogallin + 2-O-digalloyl-1,3,4,6-tetra-O-beta-D-galloylglucose <=> beta-D-Glucose + 2,3-O-digalloyl-1,4,6-tri-O-beta-D-galloylglucose. EC 2.3.1.-; dG'0 4.6 +/- 0.6 kcal/mol (eQuilibrator)
RXN-8725.c (rxn25110): beta-Glucogallin + 2-O-digalloyl-1,3,4,6-tetra-O-beta-D-galloylglucose <=> beta-D-Glucose + 2,4-O-digalloyl-1,3,6-tri-O-beta-D-galloylglucose. EC 2.3.1.-; dG'0 4.6 +/- 0.6 kcal/mol (eQuilibrator)
unnamed reaction (rxn42357): beta-Glucogallin + 4-O-digalloyl-1,2,3,6-tetra-O-beta-D-galloylglucose <=> D-Glucose + 2,4-O-digalloyl-1,3,6-tri-O-beta-D-galloylglucose. dG'0 4.5 +/- 0.6 kcal/mol (eQuilibrator)
unnamed reaction (rxn41457): beta-Glucogallin + Pentagalloyl-beta-D-glucose <=> D-Glucose + 2-O-digalloyl-1,3,4,6-tetra-O-beta-D-galloylglucose. dG'0 4.4 +/- 0.6 kcal/mol (eQuilibrator)
unnamed reaction (rxn44992): beta-Glucogallin + 2-O-digalloyl-1,3,4,6-tetra-O-beta-D-galloylglucose <=> D-Glucose + 2,4-O-digalloyl-1,3,6-tri-O-beta-D-galloylglucose. dG'0 4.5 +/- 0.6 kcal/mol (eQuilibrator)
unnamed reaction (rxn44850): beta-Glucogallin + Pentagalloyl-beta-D-glucose <=> D-Glucose + 3-O-digalloyl-1,2,4,6-tetra-O-beta-D-galloylglucose. dG'0 4.4 +/- 0.6 kcal/mol (eQuilibrator)
unnamed reaction (rxn42708): beta-Glucogallin + 3-O-digalloyl-1,2,4,6-tetra-O-beta-D-galloylglucose <=> D-Glucose + 3-O-trigalloyl-1,2,4,6-tetra-O-beta-D-galloylglucose. dG'0 4.5 +/- 0.6 kcal/mol (eQuilibrator)
unnamed reaction (rxn47073): beta-Glucogallin + Pentagalloyl-beta-D-glucose <=> D-Glucose + 4-O-digalloyl-1,2,3,6-tetra-O-beta-D-galloylglucose. dG'0 4.4 +/- 0.6 kcal/mol (eQuilibrator)
unnamed reaction (rxn47353): beta-Glucogallin + 2-O-digalloyl-1,3,4,6-tetra-O-beta-D-galloylglucose <=> D-Glucose + 2,3-O-digalloyl-1,4,6-tri-O-beta-D-galloylglucose. dG'0 4.5 +/- 0.6 kcal/mol (eQuilibrator)